RHEA:51508: L-proline trans-4-hydroxylase

Enzyme classification: EC 1.14.11.57, L-proline trans-4-hydroxylase
Equation: L-proline + 2-oxoglutarate + O2 = trans-4-hydroxy-L-proline + succinate + CO2
Left side:
- L-proline [L-proline zwitterion]: CHEBI:60039; formula C5H9NO2, charge 0; SMILES O=C([O-])[C@@H]1CCC[NH2+]1
- 2-oxoglutarate [2-oxoglutarate(2−)]: CHEBI:16810; formula C5H4O5, charge -2; SMILES O=C([O-])CCC(=O)C(=O)[O-]
- O2 [dioxygen]: CHEBI:15379; formula O2, charge 0; SMILES O=O
Right side:
- trans-4-hydroxy-L-proline [trans-4-hydroxy-L-proline zwitterion]: CHEBI:58375; formula C5H9NO3, charge 0; SMILES O=C([O-])[C@@H]1C[C@@H](O)C[NH2+]1
- succinate [succinate(2−)]: CHEBI:30031; formula C4H4O4, charge -2; SMILES O=C([O-])CCC(=O)[O-]
- CO2 [carbon dioxide]: CHEBI:16526; formula CO2, charge 0; SMILES O=C=O
Reaction SMILES (left to right): O=C([O-])[C@@H]1CCC[NH2+]1.O=C([O-])CCC(=O)C(=O)[O-].O=O>>O=C([O-])[C@@H]1C[C@@H](O)C[NH2+]1.O=C([O-])CCC(=O)[O-].O=C=O
Status: approved, chemically balanced.
Cross-references: MetaCyc RXN490-3641; KEGG R01252

Enzymes curated in Swiss-Prot (3 proteins, 3 organisms):
- Metarhizium majus (strain ARSEF 297): ppzD, 2-oxoglutarate-Fe(II) type oxidoreductase ppzD (A0A455ZMR3; physiological direction left-to-right; experimental; PMID:38578094)
- Streptomyces griseoviridis: L-proline trans-4-hydroxylase (R9UTQ8; experimental; PMID:8546682, PMID:6324794)
- Metarhizium rileyi (Nomuraea rileyi): ppzD, 2-oxoglutarate-Fe(II) type oxidoreductase ppzD (A0A166YZY4; physiological direction left-to-right; by similarity)

Literature: PMID:8546682, PMID:10473412
